Target: RPS2
Organism: Homo sapiens
Identifier: P15880
Protein name: Small ribosomal subunit protein uS5

Regulation collected from pathway and interaction resources:
Signalling regulators without a cited paper, each activates RPS2: EIF1, EIF1AX, EIF2S2, EIF5, EIF5B, EIF6, RPS6KB1 [Wang]
Signalling regulators without a cited paper, each acts on RPS2: MAP3K14 [PhosphoPoint]
E2F4 (Transcription factor E2F4) regulates transcription of RPS2 [HTRIdb; PMID 17531812]
Binding partners, no direction known: GABARAPL2 [HINT, Lit-BM-17; PMID 20562859, 21900206]; MPP3 [HPRD, SPIKE; PMID 16169070]; PRMT3 [HINT, HuRI, IntAct; PMID 18573314, 25737013, 33961781, 32296183]; RPL19 [HINT, Wang; PMID 33961781, 35271311]; RPS15A [HINT, Wang; PMID 23636399, 25901680, 25957688, 26155016, 27665925, 28723557, 28732596, 29143818, 29875412, 31080011, 31160784, 32268098, 32680882, 32687489, 32744497, 32883864, 32908316, 32995777, 33009412, 33208940, 33289941, 33908345, 35489072, 35732735, 36259929, 36321656, 36951107, 37020024, 37733586, 37802027, 37992713, 38227611, 38287194, 38641729]; RPS16 [HINT, Wang; PMID 33961781, 35271311]; RPS17 [HINT, Wang; PMID 33961781, 36321656]; RPS18 [HINT, Wang; PMID 33961781, 35271311]; RPS21 [HINT, Wang; PMID 23636399, 25901680, 25957688, 26155016, 27665925, 28723557, 28732596, 29143818, 29875412, 31080011, 31160784, 32268098, 32680882, 32687489, 32744497, 32883864, 32908316, 32995777, 33009412, 33208940, 33289941, 33908345, 35489072, 35732735, 36259929, 36302773, 36321656, 36951107, 37020024, 37733586, 37802027, 37992713, 38227611, 38287194, 38641729]; RPS3 [HINT, Wang; PMID 23636399, 25901680, 25957688, 26155016, 27665925, 28723557, 28732596, 29143818, 29875412, 31080011, 31160784, 32268098, 32680882, 32687489, 32744497, 32883864, 32908316, 32995777, 33009412, 33208940, 33289941, 33908345, 33961781, 35489072, 35732735, 36259929, 36302773, 36951107, 37020024, 37733586, 37802027, 37992713, 38227611, 38287194, 38641729]; RPS4X [HINT, Wang; PMID 31160784, 6188845]; RPS5 [HINT, Wang; PMID 31160784, 33961781]; RPS9 [HINT, Wang; PMID 23636399, 25901680, 25957688, 26155016, 27665925, 28723557, 28732596, 29143818, 29875412, 31080011, 31160784, 32268098, 32680882, 32687489, 32744497, 32883864, 32908316, 32995777, 33009412, 33208940, 33289941, 33908345, 33961781, 35489072, 35732735, 36259929, 36321656, 36951107, 37020024, 37733586, 37802027, 37992713, 38227611, 38287194, 38641729]; RPSA [HINT, Wang; PMID 23636399, 25901680, 25957688, 26155016, 27665925, 28723557, 28732596, 29143818, 29875412, 31080011, 31160784, 32268098, 32680882, 32687489, 32744497, 32883864, 32908316, 32995777, 33009412, 33208940, 33289941, 33908345, 33961781, 35489072, 35732735, 36259929, 36302773, 36321656, 36951107, 37020024, 37733586, 37802027, 37992713, 38227611, 38287194, 38641729]

Intercellular roles and location: ecm, intracellular, ligand regulator
NetPath pathways: Epidermal growth factor receptor (EGFR)